Isoxsuprine
Homo sapiens, Comparative Toxicogenomics Database, MeSH D007556

Isoxsuprine results in increased activity of protein:
- REN (PMID 31167)

Effects on cell and tissue processes:
- Isoxsuprine results in increased regulation of heart rate, in Heart (PMID 31167)
